LuxR family transcriptional regulator, transcriptional regulator of spore coat protein
KEGG ortholog K01994
Symbol: gerE

Functional classification:
KEGG Orthology (KO) > Brite Hierarchies > Protein families: genetic information processing > Transcription factors
Transcription factors > Prokaryotic type > Helix-turn-helix > LuxR family

Genes in model organisms:
Bacillus subtilis subsp. subtilis 168: gerE

Cross-references:
COG: COG2197
